Source: MetaCyc pathway diagram

Processes:
1. styrene + FADH2 + O2 => (S)-2-phenyloxirane + FAD + H+ + H2O
   catalysed by: StyA
2. (S)-2-phenyloxirane => phenylacetaldehyde
   catalysed by: StyC
3. H2O + phenylacetaldehyde + NAD+ <=> phenylacetate + NADH + 2 H+
   catalysed by: benzaldehyde dehydrogenase; StyD; fatty aldehyde dehydrogenase [peroxisomal membrane]; PeaE; phenylacetaldehyde dehydrogenase; FeaB (inhibited by phenylacetaldehyde); ALDHI

Pathway name: styrene degradation

Identifier: PWY-6941
